EC 2.3.1.292: (phenol)carboxyphthiodiolenone synthase

Class: Transferases (EC 2.-.-.-) > Acyltransferases (EC 2.3.-.-) > Transferring groups other than amino-acyl groups (EC 2.3.1.-)
Reaction catalysed:
- icosanoyl-[(phenol)carboxyphthiodiolenone synthase] + 2 (S)-methylmalonyl-CoA + 3 malonyl-CoA + 5 NADPH + 10 H(+) = C32-carboxyphthiodiolenone-[(phenol)carboxyphthiodiolenone synthase] + 5 CO2 + 5 NADP(+) + 5 CoA + 2 H2O
- docosanoyl-[(phenol)carboxyphthiodiolenone synthase] + 2 (S)-methylmalonyl-CoA + 3 malonyl-CoA + 5 NADPH + 10 H(+) = C34-carboxyphthiodiolenone-[(phenol)carboxyphthiodiolenone synthase] + 5 CO2 + 5 NADP(+) + 5 CoA + 2 H2O
- 19-(4-hydroxyphenyl)nonadecanoyl-[(phenol)carboxyphthiodiolenone synthase] + 2 (S)-methylmalonyl-CoA + 3 malonyl-CoA + 5 NADPH + 10 H(+) = C37-(phenol)carboxyphthiodiolenone-[(phenol)carboxyphthiodiolenone synthase] + 5 CO2 + 5 NADP(+) + 5 CoA + 2 H2O
- 17-(4-hydroxyphenyl)heptadecanoyl-[(phenol)carboxyphthiodiolenone synthase] + 2 (S)-methylmalonyl-CoA + 3 malonyl-CoA + 5 NADPH + 10 H(+) = C35-(phenol)carboxyphthiodiolenone-[(phenol)carboxyphthiodiolenone synthase] + 5 CO2 + 5 NADP(+) + 5 CoA + 2 H2O
Rhea reactions: icosanoyl-[(phenol)carboxyphthiodiolenone synthase] + 2 (S)-methylmalonyl-CoA + 3 malonyl-CoA + 5 NADPH + 10 H(+) = C32-carboxyphthiodiolenone-[(phenol)carboxyphthiodiolenone synthase] + 5 CO2 + 5 NADP(+) + 5 CoA + 2 H2O (RHEA:57748); docosanoyl-[(phenol)carboxyphthiodiolenone synthase] + 2 (S)-methylmalonyl-CoA + 3 malonyl-CoA + 5 NADPH + 10 H(+) = C34-carboxyphthiodiolenone-[(phenol)carboxyphthiodiolenone synthase] + 5 CO2 + 5 NADP(+) + 5 CoA + 2 H2O (RHEA:57752); 17-(4-hydroxyphenyl)heptadecanoyl-[(phenol)carboxyphthiodiolenone synthase] + 2 (S)-methylmalonyl-CoA + 3 malonyl-CoA + 5 NADPH + 10 H(+) = C35-(phenol)carboxyphthiodiolenone-[(phenol)carboxyphthiodiolenone synthase] + 5 CO2 + 5 NADP(+) + 5 CoA + 2 H2O (RHEA:57756); 19-(4-hydroxyphenyl)nonadecanoyl-[(phenol)carboxyphthiodiolenone synthase] + 2 (S)-methylmalonyl-CoA + 3 malonyl-CoA + 5 NADPH + 10 H(+) = C37-(phenol)carboxyphthiodiolenone-[(phenol)carboxyphthiodiolenone synthase] + 5 CO2 + 5 NADP(+) + 5 CoA + 2 H2O (RHEA:57760)
Comments:
- The enzyme, which is a complex of five polyketide synthase proteins, is involved in the synthesis of the lipid core common to phthiocerols and phenolphthiocerols.
- The first protein, PpsA, can accept either a C18 or C20 long-chain fatty acyl, or a (4-hydroxyphenyl)-C17 or C19 fatty acyl.
- The substrates must first be adenylated by EC 6.2.1.59, which also loads them onto PpsA.
- PpsA then extends them using a malonyl-CoA extender unit.
- The PpsB protein adds the next malonyl-CoA extender unit.
- The absence of a dehydratase and an enoyl reductase domains in the PpsA and PpsB modules results in the formation of the diol portion of the phthiocerol moiety.
- PpsC adds a third malonyl unit (releasing a water molecule due to its dehydratase domain), PpsD adds an (R)-methylmalonyl unit, releasing a water molecule, and PpsE adds a second (R)-methylmalonyl unit, without releasing a water molecule.
- The incorporation of the methylmalonyl units results in formation of two branched methyl groups in the elongated product.
- The enzyme does not contain a thioesterase domain, and release of the products requires the tesA-encoded type II thioesterase.
Cofactors recorded on its proteins: NADP(+) (14), pantetheine 4'-phosphate (14)
Pathways recorded on its proteins:
- Lipid metabolism; fatty acid biosynthesis (14)

Swiss-Prot proteins (14 in 3 organisms):
- Mycobacterium bovis (strain ATCC BAA-935 / AF2122/97): ppsA (Q7TXM0), ppsB (Q7TXL9), ppsC (Q7TXL8), ppsD (Q7TXL7), ppsE (Q7TXL6)
- Mycobacterium tuberculosis (strain ATCC 25618 / H37Rv): ppsA (P9WQE7), ppsB (P9WQE5), ppsC (P96202), ppsD (P9WQE3), ppsE (P9WQE1)
- Mycobacterium tuberculosis (strain CDC 1551 / Oshkosh): ppsA (P9WQE6), ppsB (P9WQE4), ppsD (P9WQE2), ppsE (P9WQE0)
